OptFlux repository model iBT721: Cell Envelope Biosynthesis
Organism: Lactiplantibacillus plantarum WCFS1
5 reactions and 5 genes.

- dTTP + D Glucose 1 phosphate + H → dTDPglucose + Diphosphate in the cytosol. glucose 1 phosphate thymidylyltransferase (EC 2.7.7.24), encoded by lp_1186.
- dTDPglucose → dTDP 4 dehydro 6 deoxy D glucose + H2O in the cytosol. dTDPglucose 4 6 dehydratase (EC 4.2.1.46), encoded by lp_1189.
- dTDP 4 dehydro 6 deoxy D glucose ⇌ dTDP 4 dehydro 6 deoxy L mannose in the cytosol. dTDP 4 dehydrorhamnose 3 5 epimerase (EC 5.1.3.13), encoded by lp_1188.
- undecaprenyl teichoic acid with ribitol → teichoic acid containing ribitol P + Undecaprenyl phosphate in the cytosol. teichoic acid peptidoglycan ligase, no gene assigned.
- UDPgalactose → UDP D galacto 1 4 furanose in the cytosol. UDPgalactopyranose mutase (EC 5.4.99.9), encoded by lp_1176 or lp_1219.

Genes: lp_1186, lp_1188, lp_1189, lp_1176, lp_1219